ATP16 (SGD:S000002162)
GO-CAM causal activity model. Organism: Saccharomyces cerevisiae S288C.

Annotated activities:
- ATP16 acts in proton motive force-driven ATP synthesis [PMID 8026496]
Other statements:
- ATP16 (contributes to ATP hydrolysis activity) [PMID 18722382]
- ATP16 (contributes to proton-transporting ATP synthase activity, rotational mechanism) [PMID 20691145]
- ATP16 (located in mitochondrion) [PMID 24769239]
- ATP16 (part of proton-transporting ATP synthase complex) [PMID 8026496]